Candidate Homo sapiens genes, from OCR of the figure and alias matching: IRF3, CGAS, SLC19A1
Candidate Mus musculus genes, from OCR of the figure and alias matching: Irf3, Cgas, Slc19a1

Caption: cGAS-STING pathway apart from being active in cancer cells, can also be activated in other cells in the tumor microenvironment through paracrine mechanisms. These include transfer of dsDNA or cGAMP from tumor cells to host cells. cGAMP can be transferred from the tumor cells via exosomes or through gap junctions to the adjacent bystander cells, or directly exported to the extracellular space through a yet-uncharacterized transporter, where it can be taken up by other cell types such as antigen presenting cells through the SLC19A1 folate transporter. Paracrine cGAS-STING activation can lead to type 1 IFN production which in turn is critical for the infiltration and activation of NK Cell and CD8+ T cells in the tumor microenvironment. However the same phenomenon was also found to promote brain metastasis through a yet-to-be-elucidated mechanism.
Paper: The evolution of STING signaling and its implication in cancer. Nimi Vashi, et al. Trends Biochem Sci. ;46(6):446-460. PMC8122033, F4
Pathway figure: CGAMP transport in the tumor microenvironment
